PIAS2
Organism: Homo sapiens
Identifier: O75928
Protein name: E3 SUMO-protein ligase PIAS2

Regulation collected from pathway and interaction resources:
AKT1 (RAC-alpha serine/threonine-protein kinase) acts on PIAS2 [Lit-BM-17, PhosphoPoint; PMID 17533377, 25241761]
MAPK11 (Mitogen-activated protein kinase 11) activates PIAS2 [SIGNOR, iPTMnet; PMID 16713578]
MAPK14 (Mitogen-activated protein kinase 14) activates PIAS2 [SIGNOR, iPTMnet; PMID 16713578]
Signalling regulators without a cited paper, each activates PIAS2: GAB2 [Cui2007, Wang]
Signalling regulators without a cited paper, each inhibits PIAS2: MAX, MYC [Wang]
Phosphorylation at Ser113 by MAPK11 [SIGNOR; PMID 16713578]; MAPK14 [SIGNOR; PMID 16713578]
Phosphorylation at Ser116 by MAPK11 [SIGNOR; PMID 16713578]; MAPK14 [SIGNOR; PMID 16713578]
Binding partners, no direction known: CBLB [Cui2007, Wang]; CBS [HINT, HuRI; PMID 35914814]; CITED1 [Cui2007, Wang]; DDX39B [HPRD, SPIKE; PMID 14667819, 17145710]; DNMT3A [HINT, Lit-BM-17; PMID 14752048, 22162396]; GFAP [HINT, HuRI, IntAct; PMID 25910212, 32296183]; GLUL [SPIKE; PMID 20936779]; GRB10 [Cui2007, Wang]; GTF2F1 [Cui2007, Wang]; GTF2IRD1 [BioGRID, HINT, HPRD, SPIKE; PMID 12193603, 26275350, 16189514]; HDAC3 [HPRD, SPIKE; PMID 12239342, 16189514]; HIPK2 [Cui2007, Wang]; HTT [Cui2007, Wang]; KIT [Cui2007, Wang]; KRT18 [Cui2007, Wang]; MBD1 [HPRD, Lit-BM-17; PMID 17066076]; MSX2 [HPRD, Lit-BM-17, SPIKE; PMID 9256341, 16189514]; NAV2 [HPRD, IntAct, SPIKE; PMID 16189514, 25416956]; PIK3C2B [Cui2007, Wang]; PIK3R2 [Cui2007, Wang]; PRKAR1A [Cui2007, Wang]; PTPN11 [Cui2007, Wang]; PTPN12 [Cui2007, Wang]; PTPN6 [Cui2007, Wang]; REPS1 [Cui2007, Wang]; REPS2 [Cui2007, Wang]; RUFY1 [InnateDB, Lit-BM-17; PMID 21988832]; SHC1 [Cui2007, Wang]; SOS1 [Cui2007, Wang]; SREBF2 [SPIKE; PMID 20936779]
Binding partners, no direction known: SUMO2 [HINT, Lit-BM-17; PMID 16524884, 19217413, 19394292, 22578841, 32786267]; SUMO3 [BioGRID, HINT; PMID 27374333, 16524884, 35914814]; TNK2 [Cui2007, Wang]; TP53 [HINT, Lit-BM-17; PMID 11867732, 19339993, 18624398, 25241761]; TRAF2 [HINT, HuRI; PMID 22184250]; UBE2I [BioGRID, HINT, HPRD, InnateDB, IntAct, Lit-BM-17, SPIKE; PMID 12764129, 11867732, 14609633, 16148010, 12177000, 16189514, 19549727, 20936779, 21988832, 25416956, 25409927, 16713569]

Intercellular roles and location: intracellular
NetPath pathways: Androgen receptor (AR); Transforming growth factor beta (TGF-beta) receptor
SignaLink pathways: JAK/STAT